Pyrimidine Nucleotide Degradation (MetaCyc pathway class)

ModelSEED biochemistry holds 40 reactions in this class.

Broader classes: Nucleoside and Nucleotide Degradation; Degradation/Utilization/Assimilation

Narrower classes: Pyrimidine Deoxyribonucleoside Degradation; Pyrimidine Nucleobase Degradation; Pyrimidine Ribonucleoside Degradation; Uracil Degradation; UTP and CTP Dephosphorylation

Pathways whose reactions all fall in this class (14):
- 2'-deoxy-α-D-ribose 1-phosphate degradation (3 reactions)
- pyrimidine deoxyribonucleosides degradation (5 reactions)
- pyrimidine deoxyribonucleotides dephosphorylation (3 reactions)
- pyrimidine ribonucleosides degradation (2 reactions)
- pyrimidine ribonucleosides salvage II (4 reactions)
- pyrimidine ribonucleosides salvage III (4 reactions)
- superpathway of pyrimidine deoxyribonucleosides degradation (8 reactions)
- superpathway of pyrimidine ribonucleosides degradation (5 reactions)
- thymine degradation (3 reactions)
- uracil degradation I (reductive) (3 reactions)
- uracil degradation II (oxidative) (3 reactions)
- uracil degradation III (6 reactions)
- UTP and CTP dephosphorylation I (5 reactions)
- UTP and CTP dephosphorylation II (3 reactions)